Type: peptide

Targets:
V1A receptor [AVPR1A] (antagonist; pKi 9.1; human; PMID 9322919)
V1B receptor [AVPR1B] (antagonist; pKi 6.4; human; PMID 9322919)
V2 receptor [AVPR2] (antagonist; pKi 7.3; human; PMID 9322919)

Ligand: [tBaa1,D-Tyr(Et)2,Val4,Lys6,Arg-NH28,des-Gly9]AVP